Model predicting GrvA-dependent regulation of acid resistance and LEE-dependent adherence
Global Regulator of Virulence A (GrvA) Coordinates Expression of Discrete Pathogenic Mechanisms in Enterohemorrhagic Escherichia coli through Interactions with GadW-GadE. Jason K. Morgan, et al. J Bacteriol. 2016 Feb 1;198(3):394-409. PMC4719443, F6

Model predicting GrvA-dependent regulation of acid resistance and LEE-dependent adherence. During exponential-phase growth, GrvA represses acid resistance (GDAR) and activates LEE-dependent adherence. This requires the negative regulation of gadW by GrvA. As GadW is a direct activator of gadE, the central regulator of GDAR, its repression by GrvA downregulates GDAR gene expression (gadE, gadA, gadBC) and acid resistance. GadE also directly represses the LEE-encoded regulator ler, the product of which activates the LEE (5 operons encoding the T3S, other regulators, and toxic effectors). The repression of GadW/GadE by GrvA leads to activation of the LEE and LEE-dependent adherence. Bicarbonate in the intestine is hypothesized to stimulate GrvA-dependent control of GDAR and the LEE in a manner requiring the Rcs phosphorelay system. RcsB activates GDAR as a heterodimer with GadE. The role for GrvB in this regulatory pathway is unknown. GrvA regulates the expression of >700 genes in EHEC O157:H7 strain TW14359. The model is inferred from the results of experiments performed in this and previous studies (, , , , ). See the text for further details. GDAR, glutamate-dependent acid resistance; LEE, locus of enterocyte effacement.
